Organism: Drosophila melanogaster

Steps, following the curated links (steps without a link are placed after those that make their inputs), forming a cycle whose starting point here is arbitrary:

1. CLK is degraded by the 26S proteasome
Hyperphosphorylated Clock (CLK) is degraded by the 26S proteasome via an unknown intermediate mechanism.
Reaction: Phospho CLK:CYC -> CYC
Location: nucleoplasm
Catalysed by: 26S proteasome, endopeptidase activity
Where:
  Phospho CLK:CYC = complex of Phospho CLK, CYC
  Phospho CLK: with phosphorylated residue
  26S proteasome = complex of UCH-L3 (Uch-L5), PROSalpha7, RPT4, PROS25 (Prosalpha2), PROS26 (Prosbeta6), PROS28.1 (Prosalpha4), PROS45 (Rpt6), PROSMA5 (Prosalpha5), RPN7, CG13779 (Sem1), MOV34 (Rpn8), RPN2, CG17331 (Prosbeta4), RPN5, PROSbeta2, RPN11, CG5384 (Usp14), PROS54 (Rpn10), CG12000 (Prosbeta7), MND, RPT3, PROSbeta5, RPN9, PROSbeta3, I(2)05070 (Prosbeta1), RPT1, RPN6, PROS26.4 (Rpt2), TBP-1 (Rpt5), PROS35 (Prosalpha6), DOX-A2 (Rpn3), PROSalpha6 (Prosalpha1), RPN1, RPN12
Evidence (PubMed): 16603629, 16139204, 16543224
Follows, from another pathway: Nuclear PER is degraded by the 26S proteasome
Leads on, in another pathway, to: CLK and CYC bind to form a heterodimer

2. PP2A dephosphorylates phosphorylated CLK
The protein phosphatase PP2A, formed of PP2A-29B:Microtubule star (MTS):Widerborst (WDB), helps stabilise hyperphosphorylated Clock (CLK) by dephosphorylating it and so prevent it from degradation. CLK levels remain relatively constant because hypophosphorylated CLK is generated by de novo synthesis or by dephosphorylation of existent hyperphosphorylated CLK.
Reaction: Phospho CLK:CYC -> CLK:CYC + Pi
Location: nucleoplasm
Catalysed by: PP2A, protein serine/threonine phosphatase activity (EC 3.1.3.16)
Where:
  CLK:CYC = complex of CLK, CYC
  PP2A = complex of MTS, WDB, PP2A-29B
Evidence (PubMed): 16603629, 16139204
Follows, from another pathway: Nuclear PER is degraded by the 26S proteasome
Leads on, in another pathway, to: CLK:CYC heterodimer binds to cwo gene and activates transcription

Members (sub-pathways included) (72): 14-3-3epsilon, Apc, Apc2, Axn, CkIIalpha, CkIIbeta, CkIalpha, Clk, Dsor1, Pdp1, Pp1-13C, Pp1-87B, Pp1alpha-96A, Pp2A-29B, Prosalpha1, Prosalpha2, Prosalpha4, Prosalpha5, Prosalpha6, Prosalpha7, Prosbeta1, Prosbeta2, Prosbeta3, Prosbeta4, Prosbeta5, Prosbeta6, Prosbeta7, Raf, Ras85D, RpL40, RpS27A, Rpn1, Rpn10, Rpn11, Rpn12, Rpn2, Rpn3, Rpn5, Rpn6, Rpn7, Rpn8, Rpn9, Rpt1, Rpt2, Rpt3, Rpt4, Rpt5, Rpt6, Sem1, Src42A, Ubi-p63E, Uch-L5, Usp14, ave, cnk, cry, cwo, cyc, dco, flw, jet, ksr, mnd, mts, par-1, per, sgg, slmb, tim, tws, vri, wdb

Pathway: Circadian Clock pathway
Reactome R-DME-432626

Parent pathway: Drosophila signaling pathways
Sub-pathways:
- Dephosphorylation of TIM (followed by: Phosphorylation of PER and TIM)
- Phosphorylation of PER and TIM (followed by: Degradation of TIM; Dephosphorylation of PER; Degradation of PER; Nuclear import of PER and TIM; Dephosphorylation of TIM)
- Nuclear import of PER and TIM (followed by: Transcription repression by PER and activation by PDP1)
- Transcription repression by PER and activation by PDP1 (followed by: Degradation of TIM; Dephosphorylation of PER)
- Dephosphorylation of PER (followed by: Phosphorylation of PER and TIM)
- Degradation of TIM (followed by: Degradation of CRY; Degradation of PER; Transcription activation by CLK:CYC and repression by VRI)
- Degradation of CRY (followed by: Degradation of TIM)
- Degradation of PER (followed by: Transcription activation by CLK:CYC and repression by VRI)
- Transcription activation by CLK:CYC and repression by VRI (followed by: Phosphorylation of PER and TIM; Transcription regulation of cwo gene)
- Transcription regulation of cwo gene

The Drosophila molecular circadian clock consists of two main interlocked sets of transcription/translation feedback loops. These both contain protein and mRNA components that cycle in abundance and subcellular localisation with a near 24 hour period. Within the core components of the clock pathway, both loops drive rhythmic transcription in the opposite phase to each other.
The pathways shown below are most representative of those occurring in key clock neurons within the brains of adult flies kept under standard 12 hour light:12 hour dark cycles at 25°C. Differences in one or more of the biochemical steps shown here and/or reactions not shown here can occur in different brain clock neurons (about 150 total cells per adult brain) and within the same clock cells as a function of changes in environmental conditions, such as day-length or temperature.
Starting from midday and continuing through to early night, the per/tim feedback loop is initiated when the basic-helix-loop-helix/PAS (PER-ARNT-SIM) domain transcription factors, Clock (CLK) and Cycle (CYC), form heterodimers and bind E-box regulatory elements to activate transcription of target genes per, tim, vri, and Pdp1. The levels of per and tim mRNA transcripts peak early in the night, whereas Period (PER) and Timeless (TIM) proteins do not reach peak abundance levels until mid-to-late evening. TIM stays at low levels at this point because it is destabilised by light. PER is phosphorylated by Discs overgrown (DCO) kinase aka Double-time (DBT) and Casein kinase II (CK2). Without TIM, which stabilises it, PER is targeted for degradation by the 26S proteasome via an interaction with the F-box containing protein, supernumerary limbs (SLMB). In addition, PER is stabilised by the protein phosphatases PP2A and PP1 while TIM is similarly stabilised by PP1 phosphatase. The coordinated action of both kinases and phosphatases, during this part of the day, keep PER at low levels and in a hypophosphorylated state, as hyperphosphorylated PER is removed due to low TIM levels.
After dusk during the early night, per and tim mRNA transcripts reach peak levels. TIM abundance begins to increase in the dark and forms a complex with PER. This, along with PP1 phosphatase, stabilises PER despite its continued phosphorylation by kinases. As a result PER and TIM accumulate to high levels during the middle of the night. TIM is then phosphorylated by CK2. PER and TIM dissociate, PER (in complex with DCO) enters the nucleus followed by TIM, a few hours later. Once in the nucleus PER and TIM reform their heterodimer and bind to the CLK:CYC heterodimer, so repressing the transcription of per, tim, vri, and Pdp1. The CLK:CYC heterodimer is removed from the E-boxes and sequestered in a stable complex with PER and TIM to reinforce the transcription inhibition. In addition, DCO bound to PER phosphorylates CLK. Towards the end of the night PER and TIM proteins are at their peak level.
At dawn, the introduction of light recalibrates the circadian clock. The blue-light photoreceptor cryptochrome (CRY) experiences a light-induced conformational change which forms a complex with hyperphosphorylated TIM, which leads to both TIM and CRY degradation by the 26S proteasome via an interaction with the F-box containing protein Jetlag (JET). PER and CLK, hyperphosphorylated by DCO, the former no longer protected by TIM, are also degraded during the early morning. PER levels fall to their lowest level around midday, however, CLK levels remain constant since hypophosphorylated CLK is generated from new CLK protein expression or dephosphorylation of hyperphosphorylated CLK by PP2A protein phosphatase. Hypophosphorylated CLK then forms a heterodimer with CYC, binds to E-boxes of its target genes and a new cycle of per, tim, vri, and Pdp1 transcription is initiated. There is an alternate view that CLK binds to CYC then CLK is phosphorylated in the cytosol. This promotes nuclear entry followed by further CLK phosphorylation. However, this string of events at present remain controversial and are not included in the current model.
There is a second feedback loop, the Clk loop, interlocked with the per/tim feedback loop. As mentioned above, at midday CLK:CYC heterodimers bind to the E-boxes and activate transcription of the target genes vri and Pdp1, which lead to the production of the proteins Vrille (VRI) and PAR domain protein-1 (PDP1) respectively. PDP1 activates transcription of Clk and cry genes, while VRI represses it, by competitively binding to regulatory sequences called VRI/PDP1 (V/P) boxes. Although vri mRNA accumulates in phase with per and tim mRNAs, Pdp1 accumulation is delayed by several hours. In contrast to the delayed accumulation of PER and TIM protein levels, VRI protein levels rise in sync with vri mRNA. Between midday and dusk, VRI levels rise, and the superior VRI/PDP1 ratio means it predominantly binds to the V/P boxes to repress Clk and cry transcription. VRI levels reach their peak during the early night after dusk coinciding with minimal levels of Clk and cry mRNAs. However, CRY protein levels build slowly as it is relatively stable in the dark.
PDP1 levels reach their peak between mid to late night. VRI levels decline during this time due to TIM:PER influenced repression of vri transcription. The decreasing ratio of VRI/PDP1 levels favours binding of PDP1 to the V/P boxes resulting in activation of Clk and cry transcription. PDP1 protein levels start to decline during the late night and are low by the early morning. However, despite this, PDP1 continues to activate Clk and cry transcription until midday when VRI protein levels are sufficient, after the next cycle of CLK:CYC mediated transcription, to take over the binding of the V/P boxes and repress transcription.
Recently, CLK:CYC transcription of some new target genes and their associated feedback loops have come to light such as the cwo gene and its protein product clockwork orange (CWO). However, there is confusion as to whether CWO, which binds to the E-boxes of per, tim, vri, and Pdp1 activates or represses their transcription. There are likely to be many more of these secondary transcription loops connected to the core clock mechanism to add yet more modes of regulation.
Evidence (PubMed): 17130292, 16139204, 15534316, 19052721, 18419281, 17245414, 17226053, 17012288